3alpha-hydroxycholanate dehydrogenase (NADP(+))
Rhea reaction RHEA:47496

Enzyme classification: EC 1.1.1.392, 3alpha-hydroxycholanate dehydrogenase (NADP(+))
Equation: lithocholate + NADP(+) = 3-oxo-5beta-cholan-24-oate + NADPH + H(+)
Participants:
- lithocholate: CHEBI:29744; formula C24H39O3, charge -1; SMILES C[C@H](CCC(=O)[O-])[C@H]1CC[C@H]2[C@@H]3CC[C@@H]4C[C@H](O)CC[C@]4(C)[C@H]3CC[C@]12C
- NADP(+) [NADP(3−)]: CHEBI:58349; formula C21H25N7O17P3, charge -3; SMILES NC(=O)c1ccc[n+]([C@@H]2O[C@H](COP(=O)([O-])OP(=O)([O-])OC[C@H]3O[C@@H](n4cnc5c(N)ncnc54)[C@H](OP(=O)([O-])[O-])[C@@H]3O)[C@@H](O)[C@H]2O)c1
- 3-oxo-5beta-cholan-24-oate [3-oxo-5β-cholanate]: CHEBI:11867; formula C24H37O3, charge -1; SMILES C[C@H](CCC(=O)[O-])[C@H]1CC[C@H]2[C@@H]3CC[C@@H]4CC(=O)CC[C@]4(C)[C@H]3CC[C@]12C
- NADPH [NADPH(4−)]: CHEBI:57783; formula C21H26N7O17P3, charge -4; SMILES NC(=O)C1=CN([C@@H]2O[C@H](COP(=O)([O-])OP(=O)([O-])OC[C@H]3O[C@@H](n4cnc5c(N)ncnc54)[C@H](OP(=O)([O-])[O-])[C@@H]3O)[C@@H](O)[C@H]2O)C=CC1
- H(+) [hydron]: CHEBI:15378; formula H, charge 1; SMILES [H+]
Reaction SMILES (left to right): [H][C@]12CC[C@]3([H])[C@]([H])(CC[C@@]4(C)[C@@]3([H])CC[C@]4([H])[C@H](C)CCC(=O)[O-])[C@@]1(C)CC[C@@H](O)C2.NC(=O)C1=CC=C[N+]([C@@H]2O[C@H](COP(=O)([O-])OP(=O)([O-])OC[C@H]3O[C@@H](N4C=NC5=C4N=CN=C5N)[C@H](OP(=O)([O-])[O-])[C@@H]3O)[C@@H](O)[C@H]2O)=C1>>[H][C@]12CC[C@]3([H])[C@]([H])(CC[C@@]4(C)[C@@]3([H])CC[C@]4([H])[C@H](C)CCC(=O)[O-])[C@@]1(C)CCC(=O)C2.NC(=O)C1=CN([C@@H]2O[C@H](COP(=O)([O-])OP(=O)([O-])OC[C@H]3O[C@@H](N4C=NC5=C4N=CN=C5N)[C@H](OP(=O)([O-])[O-])[C@@H]3O)[C@@H](O)[C@H]2O)C=CC1.[H+]
Status: approved, chemically balanced.
Cross-references: MetaCyc RXN-12689; KEGG R11145

Enzymes curated in Swiss-Prot (3 proteins, 3 organisms):
- Homo sapiens (Human): DHRS4, Dehydrogenase/reductase SDR family member 4 (Q9BTZ2; physiological direction right-to-left; experimental; PMID:18571493)
- Mediterraneibacter gnavus (strain ATCC 29149 / DSM 114966 / JCM 6515 / VPI C7-9) (Ruminococcus gnavus): baiA, 3alpha-hydroxysteroid dehydrogenase (A7B3K3; physiological direction left-to-right; experimental; PMID:26192599)
- Pongo abelii (Sumatran orangutan) (Pongo pygmaeus abelii): DHRS4, Dehydrogenase/reductase SDR family member 4 (Q5RCF8; physiological direction right-to-left; by similarity)

Literature: PMID:26192599
